Epithelial Mesenchymal Transition leads to Pulmonary fibrosis
Key event relationship 2154, AOP-Wiki
Upstream event: Epithelial Mesenchymal Transition
Downstream event: Pulmonary fibrosis

Part of:
- Toll-like receptor 4 activation and peroxisome proliferator-activated receptor gamma inactivation leading to pulmonary fibrosis (AOP 347)